chlordecone reductase
Rhea reaction RHEA:14401

Enzyme classification: EC 1.1.1.225, chlordecone reductase
Equation: chlordecone alcohol + NADP(+) = chlordecone + NADPH + H(+)
Left side:
- chlordecone alcohol: CHEBI:17184; formula C10H2Cl10O, charge 0; SMILES OC1C2(Cl)C3(Cl)C4(Cl)C(Cl)(Cl)C5(Cl)C3(Cl)C1(Cl)C5(Cl)C24Cl
- NADP(+) [NADP(3−)]: CHEBI:58349; formula C21H25N7O17P3, charge -3; SMILES NC(=O)c1ccc[n+]([C@@H]2O[C@H](COP(=O)([O-])OP(=O)([O-])OC[C@H]3O[C@@H](n4cnc5c(N)ncnc54)[C@H](OP(=O)([O-])[O-])[C@@H]3O)[C@@H](O)[C@H]2O)c1
Right side:
- chlordecone: CHEBI:16548; formula C10Cl10O, charge 0; SMILES O=C1C2(Cl)C3(Cl)C4(Cl)C(Cl)(Cl)C5(Cl)C3(Cl)C1(Cl)C5(Cl)C24Cl
- NADPH [NADPH(4−)]: CHEBI:57783; formula C21H26N7O17P3, charge -4; SMILES NC(=O)C1=CN([C@@H]2O[C@H](COP(=O)([O-])OP(=O)([O-])OC[C@H]3O[C@@H](n4cnc5c(N)ncnc54)[C@H](OP(=O)([O-])[O-])[C@@H]3O)[C@@H](O)[C@H]2O)C=CC1
- H(+) [hydron]: CHEBI:15378; formula H, charge 1; SMILES [H+]
Reaction SMILES (left to right): [H]C1(O)C2(Cl)C3(Cl)C4(Cl)C(Cl)(Cl)C5(Cl)C3(Cl)C1(Cl)C5(Cl)C24Cl.NC(=O)C1=CC=C[N+]([C@@H]2O[C@H](COP(=O)([O-])OP(=O)([O-])OC[C@H]3O[C@@H](N4C=NC5=C4N=CN=C5N)[C@H](OP(=O)([O-])[O-])[C@@H]3O)[C@@H](O)[C@H]2O)=C1>>O=C1C2(Cl)C3(Cl)C4(Cl)C(Cl)(Cl)C5(Cl)C3(Cl)C1(Cl)C5(Cl)C24Cl.NC(=O)C1=CN([C@@H]2O[C@H](COP(=O)([O-])OP(=O)([O-])OC[C@H]3O[C@@H](N4C=NC5=C4N=CN=C5N)[C@H](OP(=O)([O-])[O-])[C@@H]3O)[C@@H](O)[C@H]2O)C=CC1.[H+]
Status: approved, chemically balanced.
Gene Ontology function: GO:0047743 chlordecone reductase activity
Cross-references: MetaCyc CHLORDECONE-REDUCTASE-RXN; KEGG R03716

Enzymes curated in Swiss-Prot (4 proteins, 4 organisms):
- Homo sapiens (Human): AKR1C4, Aldo-keto reductase family 1 member C4 (P17516; experimental; PMID:2187532)
- Bos taurus (Bovine): AKR1C4, Aldo-keto reductase family 1 member C4 (P52898; by similarity)
- Macaca fascicularis (Crab-eating macaque) (Cynomolgus monkey): AKR1C4, Aldo-keto reductase family 1 member C4 (Q95JH5; by similarity)
- Macaca fuscata fuscata (Japanese macaque): AKR1C4, Aldo-keto reductase family 1 member C4 (Q95JH4; by similarity)

Literature: PMID:2420999, PMID:2427522
